Schematic model of EGFR stabilization by cigarette smoke
Epidermal growth factor receptor exposed to cigarette smoke is aberrantly activated and undergoes perinuclear trafficking. Elaine M. Khan, et al. FASEB J. ;22(3):910-917. PMC4370285, F8

Schematic model of EGFR stabilization by cigarette smoke. Under EGF exposure, c-Cbl can bind directly and indirectly to the EGFR via phospho-Tyr-1045 and Grb2, respectively, allowing receptor ubiquitination, clathrin-mediated endocytosis, and lysosomal degradation. Under cigarette smoke exposure, EGFR Tyr-1045 is not phosphorylated and Grb2 can no longer interact with EGFR; therefore, the receptor does not follow the same degradation pathway that is induced by EGF. Instead, the EGFR is stabilized at the plasma membrane and also traffics to a perinuclear compartment where it may remain active and contribute to prolonged signaling. Ub, ubiquitin; circled P, phospho-Tyr.

Text mining of the figure suggests these Homo sapiens genes: EGF, EGFR, GRB2
